Organism: Macaca mulatta (Rhesus macaque)

Sub-pathway: S-methyl-5-thio-alpha-D-ribose 1-phosphate from S-methyl-5'-thioadenosine (phosphorylase route)
Step 1 of 1: S-methyl-5'-thioadenosine phosphorylase, gene MTAP, UniProt F6RQL9, EC 2.4.2.28
  S-methyl-5'-thioadenosine + phosphate => 5-(methylsulfanyl)-alpha-D-ribose 1-phosphate + adenine [RHEA:11852]
  Location: Cytoplasm. Nucleus
  Evidence for the pathway: by sequence model

Sub-pathway: L-methionine from S-methyl-5-thio-alpha-D-ribose 1-phosphate
Step 5 of 6: Acireductone dioxygenase, gene ADI1, UniProt F6QS54, EC 1.13.11.54, 1.13.11.53
  1,2-dihydroxy-5-(methylsulfanyl)pent-1-en-3-one + O2 = 4-methylsulfanyl-2-oxobutanoate + formate + 2 H(+) [RHEA:24504]
  1,2-dihydroxy-5-(methylsulfanyl)pent-1-en-3-one + O2 = 3-(methylsulfanyl)propanoate + CO + formate + 2 H(+) [RHEA:14161]
  Cofactors: Fe(2+), Ni(2+)
  Location: Cytoplasm. Nucleus. Cell membrane; Peripheral membrane protein; Cytoplasmic side
  Evidence for the pathway: by sequence model

Pathway: L-methionine biosynthesis via salvage pathway (amino-acid biosynthesis) in Macaca mulatta (Rhesus macaque).
